1-deoxy-D-xylulose 5-phosphate biosynthesis in Porphyromonas gingivalis (strain ATCC BAA-308 / W83)

Class: Metabolic intermediate biosynthesis

Sub-pathway: 1-deoxy-D-xylulose 5-phosphate from D-glyceraldehyde 3-phosphate and pyruvate
Step 1 of 1: 1-deoxy-D-xylulose-5-phosphate synthase, gene dxs (PG_2217), UniProt Q7MSZ3, EC 2.2.1.7
  D-glyceraldehyde 3-phosphate + pyruvate + H(+) = 1-deoxy-D-xylulose 5-phosphate + CO2 [RHEA:12605]
  Cofactors: Mg(2+), thiamine diphosphate
  Function: Catalyzes the acyloin condensation reaction between C atoms 2 and 3 of pyruvate and glyceraldehyde 3-phosphate to yield 1-deoxy-D-xylulose-5-phosphate (DXP).
  Evidence for the pathway: by sequence model
